Phospholipid metabolism in Campylobacter curvus (strain 525.92)

Class: Lipid metabolism

Member: Phosphate acyltransferase, gene plsX (Ccur92_15410), UniProt A7H053, EC 2.3.1.274
  a fatty acyl-[ACP] + phosphate = an acyl phosphate + holo-[ACP] [RHEA:42292]
  Location: Cytoplasm
  Function: Catalyzes the reversible formation of acyl-phosphate (acyl-PO(4)) from acyl-[acyl-carrier-protein] (acyl-ACP). This enzyme utilizes acyl-ACP as fatty acyl donor, but not acyl-CoA.
  Evidence for the pathway: by sequence model
